Caption: Mechanism of activation of the NLRP3 inflammasome in TBI, and proposed mode of action of small molecule inhibitor MCC950.TBI activates the NLRP3 inflammasome by two different mechanisms, first the initial priming signal at the transcriptional level which induces the NF-κB pathway. Secondly, the induction mechanism involving the assembly of the NLRP3 inflammasome complex by direct interaction with TXNIP, a Redox-sensitive regulator. Activated NLRP3 induces the oligomerization of ASC which eventually leads to the assembly of the NLRP3 inflammasome complex. The assembled complex then catalyses the cleavage of Caspase-1 and the subsequent release of IL-1β and inflammatory mediators. Prolonged NLRP3 activation induces proapoptotic molecules such as cleaved PARP and cleaved caspase-3. The specific inhibitor MCC950 blocks NLRP3-induced ASC oligomerization, eventually alleviating the NLRP3-induced neuroinflammation and proapoptotic signaling caused by TBI. ASC: Apoptosis-associated speck-like protein; ATP: adenosine triphosphate; DAMP: damage-associated molecular patterns; IL-1β: interleukin-1 beta; IL-18: interleukin-18; NADPH: nicotinamide adenine dinucleotide phosphate; NLRP3: nucleotide oligomerization-like receptor protein 3; PAMP: pathogen-associated molecular patterns; P2RX7: P2X purinoceptor 7; TXNIP: thioredoxin interacting protein.
Paper: The NLRP3 inflammasome: a potential therapeutic target for traumatic brain injury. Saifudeen Ismael, et al. Neural Regen Res. 2021 Jan;16(1):49-57. PMC7818859, Figure 2
Pathway figure: NLRP3 inflammasome: a potential therapeutic target for traumatic brain injury
